Relations of Homo sapiens TPX2 in PhosphoSitePlus, through Pathway Commons

TPX2 has its phosphorylation controlled by AURKA [PMID 16565220, 17287340, 18669648, 18691976, 19276368, 19691289 and 19 more]; CDK1 [PMID 15302935, 16565220, 16964243, 17446864, 18212344, 18234856 and 57 more]; CDK2 [PMID 16565220, 18669648, 18847512, 19276368, 19690332, 19691289 and 16 more]; CDK5 [PMID 16565220, 16964243, 17924679, 18212344, 18669648, 18691976 and 21 more].